RPL6P19 (Homo sapiens): relations recorded in Comparative Toxicogenomics Database

RPL6P19 is affected by chloropicrin [PMID 26352163, 28476498].